Compounds with Biological Roles
KEGG BRITE hierarchy br08001

Organic acids:
Carboxylic acids [Fig]
  Monocarboxylic acids
    C00058 Formate; Methanoate
    C00033 Acetate; Ethanoate
    C00163 Propionate; Propanoate
    C00246 Butyrate; Butanoate
    C00803 Valerate; Pentanoate
    C01585 Capronate; Hexanoate
    C17714 Enanthate; Heptanoate
    C06423 Caprylate; Octanoate
  Dicarboxylic acids
    C00209 Oxalate
    C00383 Malonate
    C00042 Succinate
    C00489 Glutarate
    C06104 Adipate
    C02656 Pimelate
    C08278 Suberate
  Tricarboxylic acids
    C00158 Citrate
    C00311 Isocitrate
    C00417 cis-Aconitate
    C02341 trans-Aconitate
  2-Oxocarboxylic acids
    C00048 Glyoxylate; Oxoacetate
    C00022 Pyruvate; 2-Oxopropanoate
    C00109 2-Oxobutanoate
    C06255 2-Oxovalerate
    C00902 2-Oxohexanoate
    C00036 Oxaloacetate; 2-Oxosuccinate
    C00026 2-Oxoglutarate
    C00322 2-Oxoadipate
    C16588 2-Oxopimelate
    C16589 2-Oxosuberate
    C00141 2-Oxoisovalerate
    C00233 2-Oxoisocaproate
    C00671 (S)-3-Methyl-2-oxopentanoic acid
  3-Oxocarboxylic acids
    C00222 3-Oxopropanoate
    C00164 Acetoacetate; 3-Oxobutanoate
  4-Oxocarboxylic acid
    C00232 Succinate semialdehyde; 4-Oxobutanoate
  Hydroxycarboxylic acids
    C00186 L-Lactate; (S)-2-Hydroxypropanoate
    C00149 Malate; (S)-2-Hydroxybutanediate
    C01013 3-Hydroxypropanoate
    C01089 (R)-3-Hydroxybutanoate
    C00989 4-Hydroxybutanoate

Lipids:
Fatty acids [Fig]
  Saturated fatty acids
    C00246 Butyric acid (4:0)
    C01585 Caproic acid (6:0)
    C06423 Caprylic acid (8:0)
    C01571 Capric acid (10:0)
    C02679 Lauric acid (12:0)
    C06424 Myristic acid (14:0)
    C00249 Palmitic acid (16:0)
    C01530 Stearic acid (18:0)
    C06425 Arachidic acid (20:0)
    C08281 Behenic acid (22:0)
    C08320 Lignoceric acid (24:0)
  Unsaturated fatty acids
    C08362 Palmitoleic acid (16:1;9)
    C00712 Oleic acid (18:1;9)
    C01712 Elaidic acid (18:1;9)
    C16526 Icosenoic acid (20:1;11)
    C08316 Erucic acid (22:1;13)
    C08323 Nervonic acid (24:1;15)
    C01595 Linoleic acid (18:2;9,12)
    C16525 Icosadienoic acid (20:2;11,14)
    C16533 Docosadienoic acid (22:2;13,16)
    C06426 gamma-Linolenic acid (18:3;6,9,12)
    C06427 alpha-Linolenic acid (18:3;9,12,15)
    C00219 Arachidonic acid (20:4;5,8,11,14)
    C06428 Eicosapentaenoic acid (20:5;5,8,11,14.17)
    C06429 Docosahexaenoic acid (22:6;4,7,10,13,16,19)
Fats [Fig]
  Acylglycerols
    C01885 1-Monoacylglycerol
    C02112 2-Monoacylglycerol
    C00641 1,2-Diacylglycerol
    C06437 1,3-Diacylglycerol
    C00422 Triacylglycerol
Phospholipids [Fig]
  Glycerophospholipids
    C00416 Phosphatidic acid
    C00350 Phosphatidylethanolamine
    C00157 Phosphatidylcholine; Lecithin
    C02737 Phosphatidylserine
    C01194 Phosphatidylinositol
    C04230 2-Lysolecithin
    C04756 Plasmenylethanolamine
    C00958 Plasmenylcholine
    C00344 Phosphatidylglycerol
    C05980 Diphosphatidylglycerol; Cardiolipin
  Phosphosphingolipids
    C00550 Sphingomyelin
Glycolipids [Fig]
  Glyceroglycolipids
    C03692 Monogalactosyldiacylglycerol
    C06037 Digalactosyldiacylglycerol
    C20825 Seminolipid
  Glycosphingolipids
    C01190 Glucosylceramide
    C02686 Galactosylceramide
    C01290 Lactosylceramide
    C04911 GM1
    C04884 GM2
    C04730 GM3
    C06125 Sulfatide
Eicosanoids [Fig]
  Prostaglandins
    C04685 Prostaglandin A1
    C05953 Prostaglandin A2
    C00959 Prostaglandin B1
    C05954 Prostaglandin B2
    C04686 Prostaglandin C1
    C05955 Prostaglandin C2
    C06438 Prostaglandin D1
    C00696 Prostaglandin D2
    C04741 Prostaglandin E1
    C00584 Prostaglandin E2
    C06439 Prostaglandin E3
    C06475 Prostaglandin F1alpha
    C00639 Prostaglandin F2alpha
    C02314 Prostaglandin F2beta
    C06476 Prostaglandin F3alpha
    C05956 Prostaglandin G2
    C00427 Prostaglandin H2
    C01312 Prostaglandin I2
    C05957 Prostaglandin J2
  Leukotrienes
    C00909 Leukotriene A4
    C02165 Leukotriene B4
    C02166 Leukotriene C4
    C05951 Leukotriene D4
    C05952 Leukotriene E4
    C06462 Leukotriene F4
    C05356 5-HPETE
  Thromboxanes
    C02198 Thromboxane A2
    C05963 Thromboxane B2
    C05964 11-Dehydro-thromboxane B2

Carbohydrates:
Monosaccharides
  Aldoses [Fig]
    C00577 D-Glyceraldehyde
    C02426 L-Glyceraldehyde
    C01796 D-Erythrose
    C06463 D-Threose
    C00216 D-Arabinose
    C00259 L-Arabinose
    C00181 D-Xylose
    C01510 L-Xylose
    C00476 D-Lyxose
    C01508 L-Lyxose
    C00121 D-Ribose
    C00031 D-Glucose
    C00124 D-Galactose
    C01825 L-Galactose
    C00159 D-Mannose
    C01487 D-Allose
    C06464 D-Altrose
    C06465 D-Gulose
    C15923 L-Gulose
    C06466 D-Idose
    C06467 D-Talose
    C06474 3,6-Anhydrogalactose
    C06478 3,6-Anhydroglucose
  Ketoses [Fig]
    C00184 Dihydroxyacetone
    C02022 D-Erythrulose
    C02045 L-Erythrulose
    C00309 D-Ribulose
    C00508 L-Ribulose
    C00310 D-Xylulose
    C00312 L-Xylulose
    C00095 D-Fructose; Fruit sugar
    C01719 L-Fructose
    C00764 D-Sorbose
    C00247 L-Sorbose
    C00795 D-Tagatose
    C06468 D-Psicose
    C02076 Sedoheptulose
    C19612 Coriose
  Deoxy sugars [Fig]
    C01801 Deoxyribose
    C01018 D-Fucose
    C01019 L-Fucose
    C01684 D-Rhamnose
    C00507 L-Rhamnose
    C00586 2-Deoxy-D-glucose
    C02522 D-Quinovose
    C02781 2-Deoxy-D-galactose
    C06471 Abequose
  Amino sugars [Fig]
    C00329 D-Glucosamine
    C02262 D-Galactosamine
    C03570 D-Mannosamine
    C15478 D-Fucosamine
    C15479 D-Quinovosamine
    C06469 Neuraminic acid
    C06470 Muramic acid
    C00140 N-Acetyl-D-glucosamine
    C01132 N-Acetyl-D-galactosamine
    C00645 N-Acetyl-D-mannosamine
    C15480 N-Acetyl-D-fucosamine
    C15481 N-Acetyl-D-quinovosamine
    C00270 N-Acetylneuraminic acid
    C02713 N-Acetylmuramic acid
    C03525 O-Acetylneuraminic acid
    C03410 N-Glycoloyl-neuraminate
  Sugar acids [Fig]
    C00905 D-Fructuronic acid
    C00558 D-Tagaturonic acid
    C00191 D-Glucuronic acid
    C00333 D-Galacturonic acid
    C02024 D-Mannuronic acid
    C06472 L-Iduronic acid
    C06477 L-Guluronic acid
    C00257 D-Gluconic acid
    C03752 D-Glucosaminic acid
    C06473 2-Keto-D-gluconic acid
    C01187 3-Deoxy-D-manno-octulosonic acid
  Sugar alcohols [Fig]
    C00116 Glycerol
    C00379 Xylitol
    C00794 Sorbitol
    C00392 Mannitol
    C00137 myo-Inositol
Oligosaccharides [Fig]
  Disaccharides
    C00089 Sucrose; Cane sugar
    C00243 Lactose; Milk sugar
    C00208 Maltose; Malt sugar
    C01083 Trehalose
    C00185 Cellobiose
    C19632 Kojibiose
    C01518 Nigerose
    C00252 Isomaltose
    C08250 Sophorose
    C02048 Laminaribiose
    C08240 Gentiobiose
    C19636 Turanose
    C19633 Maltulose
    C01742 Palatinose
    C19635 Scillabiose
    C01728 Mannobiose
    C05402 Melibiose
    C06372 Lacto-N-biose
    C19634 Melibiulose
    C08247 Rutinose
    C01625 Vicianose
    C01630 Xylobiose
  Tetrasaccharides
    C06371 Lacto-N-tetraose
Polysaccharides [Fig]
  Homopolysaccharides
    G10481 Cellulose
    G10495 Amylose
    G04981 Inulin
    G10483 Chitin
    G10536 Chitosan
    G11610 Amylopectin
    G11603 Glycogen
    G10591 Pectin
  Heteropolysaccharides
    G11598 Glucomannan
    G11599 Galactoglucomannan
    G11622 Xyloglucan
    G11623 4-O-Methylglucuronoxylan
    G11619 Arabinoxylan
    G11624 4-O-Methylglucuronoarabinoxylran
    G11334 Chondroitin
    G10505 Hyaluronic acid
    G10593 Alginic acid

Nucleic acids:
Bases [Fig]
  Purines
    C00147 Adenine (Ade)
    C00242 Guanine (Gua)
  Pyrimidines
    C00106 Uracil (Ura)
    C00178 Thymine (Thy)
    C00380 Cytosine (Cyt)
Nucleosides [Fig]
  Ribonucleosides
    C00212 Adenosine (A)
    C00387 Guanosine (G)
    C00299 Uridine (U)
    C00475 Cytidine (C)
  Deoxyribonucleosides
    C00559 Deoxyadenosine (dA)
    C00330 Deoxyguanosine (dG)
    C00526 Deoxyuridine (dU)
    C00214 Deoxythymidine (dT)
    C00881 Deoxycytidine (dC)
Nucleotides [Fig]
  Ribonucleotides
    C00020 AMP
    C00008 ADP
    C00002 ATP
    C00144 GMP
    C00035 GDP
    C00044 GTP
    C00105 UMP
    C00015 UDP
    C00075 UTP
    C00055 CMP
    C00112 CDP
    C00063 CTP
  Deoxyribonucleotides
    C00360 dAMP
    C00206 dADP
    C00131 dATP
    C00362 dGMP
    C00361 dGDP
    C00286 dGTP
    C00365 dUMP
    C01346 dUDP
    C00460 dUTP
    C00364 dTMP
    C00363 dTDP
    C00459 dTTP
    C00239 dCMP
    C00705 dCDP
    C00458 dCTP
Cyclic nucleotides [Fig]
  3',5'-Cyclic nuclcleotides
    C00575 3',5'-Cyclic AMP
    C00942 3',5'-Cyclic GMP
    C00943 3',5'-Cyclic IMP
    C00968 3',5'-Cyclic dAMP
    C02507 3',5'-Cyclic dGMP
    C00941 3',5'-Cyclic CMP
  2',3'-Cyclic nucleotides
    C02353 2',3'-Cyclic AMP
    C06194 2',3'-Cyclic GMP
    C02354 2',3'-Cyclic CMP
    C02355 2',3'-Cyclic UMP

Peptides:
Peptides
  Dipeptides [Fig]
    C01262 Anserine
    C00386 Carnosine
    C00993 D-Alanyl-D-alanine
Amino acids
  Common amino acids [Fig]
    C00037 Glycine (Gly)
    C00041 Alanine (Ala)
    C00183 Valine (Val)
    C00123 Leucine (Leu)
    C00407 Isoleucine (Ile)
    C00049 Aspartic acid (Asp)
    C00152 Asparagine (Asn)
    C00025 Glutamic acid (Glu)
    C00064 Glutamine (Gln)
    C00065 Serine (Ser)
    C00188 Threonine (Thr)
    C00073 Methionine (Met)
    C00097 Cysteine (Cys)
    C00047 Lysine (Lys)
    C00062 Arginine (Arg)
    C00135 Histidine (His)
    C00148 Proline (Pro)
    C00079 Phenylalanine (Phe)
    C00082 Tyrosine (Tyr)
    C00078 Tryptophan (Trp)
  Other amino acids [Fig]
    C05688 Selenocysteine (Sec)
    C16138 Pyrrolysine (Pyl)
    C00077 L-Ornithine
    C00155 L-Homocysteine
    C00263 L-Homoserine
    C00327 L-Citrulline
    C00606 3-Sulfino-L-alanine
    C03406 L-Argininosuccinate
    C00355 3,4-Dihydroxy-L-phenylalanine
    C02515 3-Iodo-L-tyrosine
    C01060 3,5-Diiodo-L-tyrosine
    C02465 Triiodothyronine
    C01829 L-Thyroxine
    C00099 beta-Alanine
    C00334 gamma-Aminobutyric acid
    C05145 3-Aminoisobutyric acid
    C00133 D-Alanine
    C06417 D-Valine
    C01570 D-Leucine
    C06418 D-Isoleucine
    C00402 D-Aspartic acid
    C01905 D-Asparagine
    C00217 D-Glutamic acid
    C00819 D-Glutamine
    C00740 D-Serine
    C00820 D-Threonine
    C00855 D-Methionine
    C00793 D-Cysteine
    C00739 D-Lysine
    C00792 D-Arginine
    C06419 D-Histidine
    C00763 D-Proline
    C02265 D-Phenylalanine
    C06420 D-Tyrosine
    C00525 D-Tryptophan
    C01879 Pidolic acid
    C01157 Hydroxyproline
    C01420 Cystine
    C03145 N-Formylmethionine
Amines
  Biogenic amines [Fig]
    C00189 Ethanolamine
    C01678 Cysteamine
    C03194 Aminopropanol
    C00099 beta-Alanine
    C00334 gamma-Aminobutyric acid (GABA)
    C00134 Putrescine
    C00388 Histamine
    C03758 Dopamine
    C00780 Serotonin
    C00483 Tyramine
    C05332 Phenethylamine
    C01137 S-Adenosylmethioninamine

Vitamins and cofactors:
Vitamins
  Fat-soluble vitamins [Fig]
    C00473 Retinol (Vitamin A)
    C05441 Ergocalciferol (Vitamin D2)
    C05443 Cholecalciferol (Vitamin D3)
    C02477 alpha-Tocopherol (Vitamin E)
    C02059 Phylloquinone (Vitamin K1)
    C00828 Menaquinone (Vitamin K2)
  Water-soluble vitamins [Fig]
    C00378 Thiamine (Vitamin B1)
    C00255 Riboflavin (Vitamin B2)
    C00253 Nicotinic acid (Vitamin B3)
    C00153 Nicotinamide (Vitamin B3)
    C00864 Pantothenic acid (Vitamin B5)
    C00250 Pyridoxal (Vitamin B6)
    C00314 Pyridoxine (Vitamin B6)
    C00534 Pyridoxamine (Vitamin B6)
    C00504 Folic acid (Vitamin B9)
    C05776 Cobalamin(III) (Vitamin B12)
    C00072 Ascorbic acid (Vitamin C)
Cofactors
  Coenzymes [Fig]
    C00068 TPP
    C00016 FAD
    C00061 FMN
    C00003 NAD
    C00006 NADP
    C00010 CoA
    C00018 PLP
    C00101 THF
    C00194 Cobamamide
    C00002 ATP
    C00063 CTP
    C00019 SAM
    C00029 UDP-glucose
    C04628 Coenzyme B
    C05777 Coenzyme F430
    C03576 Coenzyme M
    C11378 Coenzyme Q10
    C00051 Glutathione
    C00862 Methanofuran
    C00053 PAPS
    C00272 Tetrahydrobiopterin
    C01217 5,6,7,8-Tetrahydromethanopterin
    C15670 Heme A
    C00032 Heme B
    C15672 Heme O
    C00120 Biotin
    C00725 Lipoate
    C18237 Molybdenum cofactor
    C00113 PQQ

Steroids:
18-Carbon atoms
  Estrane derivatives [Fig]
    C02537 Estradiol-17alpha
    C00951 Estradiol-17beta
    C05141 Estriol
    C00468 Estrone
    C14392 Equilin
    C14303 Equilenin
    C05301 2-Hydroxyestradiol
    C03935 6beta-Hydroxyestradiol-17beta
    C05302 2-Methoxyestradiol-17beta
19-Carbon atoms
  Androstane derivatives [Fig]
    C05285 Adrenosterone
    C00523 Androsterone
    C03772 5beta-Androstane-3,17-dione
    C07632 Androstanediol
    C15638 3-Androstanol
    C04295 Androstenediol
    C00280 Androstenedione
    C14210 4-Androstenediol
    C01227 Dehydroepiandrosterone
    C03917 Dihydrotestosterone
    C04373 Etiocholanolone
    C00535 Testosterone
21-Carbon atoms
  Pregnane derivatives [Fig]
    C01953 Pregnenolone
    C00410 Progesterone
    C01780 Aldosterone
    C03205 11-Deoxycorticosterone
    C02140 Corticosterone
    C00735 Cortisol
    C00762 Cortisone
23-Carbon atoms
  Cardanolide derivatives [Fig]
    C08859 Cymarin
    C08866 Gitoxin
    C08876 Neriifolin
    C06955 Digitoxin
    C06956 Digoxin
    C01443 Ouabain
24-Carbon atoms
  Cholane derivatives [Fig]
    C00695 Cholic acid
    C02528 Chenodeoxycholate
    C04483 Deoxycholic acid
    C03990 Lithocholic acid
    C07880 Ursodiol
    C01921 Glycocholate
    C05122 Taurocholate
    C15517 Hyodeoxycholate
    C15515 Murideoxycholate
    C03070 3-Oxo-5beta-cholanate
  Bufanolide derivatives [Fig]
    C08868 Hellebrin
    C17058 Resibufogenin
    C16922 Bufalin
    C16923 Bufotalin
    C16931 Cinobufagin
    C16932 Cinobufotalin
    C16962 Gamabufogenin
    C16969 Hellebrigenin
    C17072 Telocinobufagin
    C12816 Proscillaridin
    C19643 Scillarenin
    C08880 Scilliroside
27-Carbon atoms
  Cholestane derivatives [Fig]
    C15337 Allocholesterol
    C00187 Cholesterol
    C01164 7-Dehydrocholesterol
    C01802 Desmosterol
    C00477 Ecdysone
  Spirostan derivatives [Fig]
    C08896 Digitogenin
    C08898 Diosgenin
    C08899 Gitogenin
    C03963 Sarsasapogenin
    C08913 Smilagenin
    C08914 Tigogenin
  Furostan derivatives [Fig]
    C04715 Nuatigenin
    C19648 Pseudotigogenin
    C19649 Pseudosarsasapogenin
    C19650 Pseudosmilagenin
28-Carbon atoms
  Ergostane derivatives [Fig]
    C19651 Ergostanol
    C19652 alpha-Ergostenol
    C01694 Ergosterol
    C19653 Lumisterol
  Campestane derivatives [Fig]
    C08814 Brassinolide
    C15787 Campestanol
    C01789 Campesterol
29-Carbon atoms
  Stigmastane derivatives [Fig]
    C08817 Fucosterol
    C19644 Stigmastanol
    C05442 Stigmasterol
  Poriferastane derivatives [Fig]
    C08836 Poriferasterol
    C19654 gamma-Sitosterol
30-Carbon atoms
  Gorgostane derivatives [Fig]
    C19657 Acanthasterol
    C19655 Gorgosterol
    C19656 Sarcoaldesterol A

Hormones and transmitters:
Peptide hormones
  Prolactin-releasing peptide [KO:K05269]
    C16086 Prolactin-releasing peptide-31
    C16087 Prolactin-releasing peptide-20
  Thyrotropin-releasing hormone [KO:K05253]
    C03958 Thyrotropin-releasing hormone
  Gonadotropin-releasing hormone [KO:K05252]
    C07607 Gonadotropin-releasing hormone I
    C16084 Gonadotropin-releasing hormone II
  Growth hormone-releasing hormone [KO:K05260]
    C16085 Growth hormone-releasing hormone (1-29)
  Somatostatin [KO:K05237]
    C16022 Somatostatin-14
    C16021 Somatostatin-28
  Corticotropin-releasing hormone [KO:K05256]
    C16079 Corticotropin releasing hormone
  Gastrin-releasing peptide [KO:K05224]
    C16115 Gastrin-releasing peptide
  Melanin-concentrating hormone [KO:K05229]
    C16030 Melanin-concentrating hormone
  Oxytocin [KO:K05243]
    C00746 Oxytocin
  Arginine vasopressin [KO:K05242]
    C13662 Arg-vasopressin
  Melanotropin [KO:K05228]
    C02758 alpha-Melanotropin
    C16136 beta-Melanotropin
    C16137 gamma-Melanotropin
  Corticotropin [KO:K05228]
    C02017 Corticotropin
  Growth hormone [KO:K05438]
    C18181 Growth hormone
  Prolactin [KO:K05439]
    C18201 Prolactin
  Thyroid stimulating hormone [KO:K05251 K08522]
    C18182 Thyroid stimulating hormone
  Luteinizing hormone [KO:K08521 K08522]
    C18183 Luteinizing hormone
  Follicle stimulating hormone [KO:K05250 K08522]
    C18184 Follicle stimulating hormone
  beta-Endorphin [KO:K05228]
    C02210 beta-Endorphin
  Enkephalin [KO:K18832]
    C11684 Met-enkephalin
    C16041 Leu-enkephalin
  Dynorphin [KO:K15840]
    C01574 Dynorphin A
    C16135 Dynorphin B
  Chorionic gonadotropin [KO:K10045 K08522]
    C18185 Chorionic gonadotropin
  Calcitonin [KO:K12332]
    C06865 Calcitonin
  Parathyroid hormone [KO:K05261]
    C16051 Parathyroid hormone
  Atrial natriuretic peptide [KO:K12334]
    C16003 Atrial natriuretic peptide
  Brain natriuretic peptide [KO:K12335]
    C16004 Brain natriuretic peptide
  C-Type natriuretic peptide [KO:K12336]
    C16005 C-Type natriuretic peptide
  Endothelin [KO:K05227]
    C16010 Endothelin-1
    C16012 Endothelin-2
    C16013 Endothelin-3
  Glucagon [KO:K05259]
    C01501 Glucagon
  Insulin [KO:K04526]
    C00723 Insulin
  Amylin [KO:K08039]
    C16130 Amylin
  Peptide YY [KO:K05233]
    C16118 Peptide YY
  Gastrin [KO:K13768]
    C18186 Gastrin-14
    C16113 Gastrin-17
    C18187 Gastrin-34
  Ghrelin [KO:K05254]
    C16025 Ghrelin
  Cholecystokinin [KO:K05226]
    C16114 Cholecystokinin-8
    C16133 Cholecystokinin-33
  Incretin [KO:K05258 K05259]
    C15906 Gastric inhibitory peptide
    C16048 Glucagon-like peptide 1
  Motilin [KO:K05265]
    C16047 Motilin
  Secretin [KO:K05263]
    C13523 Secretin
  Thymosin alpha [KO:K13784]
    C16065 Thymosin alpha-1
  Thymosin beta-4 [KO:K05764]
    C16066 Thymosin beta-4
  Thymosin beta-10 [KO:K13785]
    C16067 Thymosin beta-10
  Insulin-like growth factor 1 [KO:K05459]
    C16131 Insulin-like growth factor I
  Insulin-like growth factor 2 [KO:K13769]
    C16132 Insulin-like growth factor II
  Erythropoietin [KO:K05437]
    C18200 Erythropoietin
  Angiotensin [KO:K09821]
    C00873 Angiotensin I
    C02135 Angiotensin II
    C15848 Angiotensin III
    C15849 Angiotensin IV
  Bradykinin [KO:K03898]
    C00306 Bradykinin
  Leptin [KO:K05424]
    C18188 Leptin
  Adiponectin [KO:K07296]
    C18189 Adiponectin
  Resistin [KO:K13438]
    C18190 Resistin
Steroid hormones
  Androgens
    C00280 Androstenedione
    C05291 7alpha-Hydroxytestosterone
    C00535 Testosterone
    C01227 Dehydroepiandrosterone
    C03917 Dihydrotestosterone
    C04555 Dehydroepiandrosterone sulfate
    C05294 19-Hydroxytestosterone
  Estrogens
    C00468 Estrone (E1)
    C00951 Estradiol-17beta (E2)
    C05141 Estriol (E3)
    C22548 Estetrol (E4)
    C02538 Estrone 3-sulfate
    C05300 16alpha-Hydroxyestrone
  Progestagens
    C00410 Progesterone
    C01176 17alpha-Hydroxyprogesterone
    C01953 Pregnenolone
    C05138 17alpha-Hydroxypregnenolone
  Glucocorticoids
    C00735 Cortisol
    C00762 Cortisone
    C05488 11-Deoxycortisol
    C05470 Tetrahydrocortisone
    C05497 21-Deoxycortisol
  Mineralocorticoids
    C01124 18-Hydroxycorticosterone
    C01780 Aldosterone
    C02140 Corticosterone
    C03205 11-Deoxycorticosterone
    C05490 11-Dehydrocorticosterone
  Others
    C01673 Calcitriol (Vitamin D)
    C00477 Ecdysone
Other hormones
  Melatonin
    C01598 Melatonin
  Thyroid hormones
    C01829 Thyroxine
    C02465 Triiodothyronine
  Adrenalines
    C00788 Adrenaline
    C00547 Noradrenaline
  Dopamine
    C03758 Dopamine
  Histamine
    C00388 Histamine
Neurotransmitters [Fig]
  Acetylcholine
    C01996 Acetylcholine
  Amino acids
    C00037 Glycine
    C00049 Aspartate
    C00025 Glutamate
    C00334 GABA
    C00355 Dopa
    C01829 Thyroxine
  Biogenic amines
    C03758 Dopamine
    C00788 Epinephrine; Adrenaline
    C00547 Norepinephrine; Noradrenaline
    C00780 Serotonin
    C00388 Histamine

Antibiotics:
beta-Lactams [Fig]
  Penams
    C05551 Penicillin G
    C06574 Ampicillin
  Cephems
    C00916 Cephalosporin C
    C06566 Cephamycin C
    C06880 Cefazolin
    C06683 Ceftriaxone
  Clavams
    C06662 Clavulanic acid
  Carbapenems
    C06664 Thienamycin
    C06665 Imipenem
  Monobactams
    C01941 Nocardicin A
    C06840 Aztreonam
Aminoglycosides [Fig]
  Streptidines
    C00413 Streptomycin
  Actinamines
    C02078 Spectinomycin
  2-Deoxystreptamines
    C00304 Kanamycin
    C01918 Gentamicin C
    C01737 Neomycin B
    C17585 Butirosin A
Polyketides and nonribosomal peptides [Fig]
  Macrolides
    C01912 Erythromycin
    C01946 Oleandomycin
    C01457 Tylosin
    C06690 Candicidin D
  Ansamycins
    C11222 Geldanamycin
    C12247 Rifamycin W
    C06688 Rifampicin
  Tetracyclines
    C06570 Tetracycline
    C06571 Chlortetracycline
  Other polyketides
    C01661 Adriamycin
    C06691 Actinorhodine
    C06764 Tetranactin
    C06693 Monensin
    C06686 Griseofulvin
  Non-ribosomal peptides
    C06689 Vancomycin
    C12046 Teicoplanin A2-2
    C01895 Bleomycin B2
    C15482 Bacitracin A
    C06684 Valinomycin
    C11612 Polymyxin B
    C06770 Actinomycin D
Quinolones [Fig]
  4-Quinolones
    C05079 Nalidixic acid
  Fluoroquinolones
    C06687 Norfloxacin
Others [Fig]
  Pure sugars
    C06763 Nojirimycin
  Glycolipids
    C06765 Flavomycin
  Amino acid derivatives
    C06682 Cycloserine
  Peptide nucleosides
    C06692 Polyoxin B
  Cycloalkane derivatives
    C06685 Cycloheximide
  Steroids
    C06694 Fusidic acid
  Aromatic compounds
    C00918 Chloramphenicol
    C05080 Novobiocin
  Aliphatic compounds
    C06454 Fosfomycin
  Quinones
    C06681 Mitomycin
  Cyclic lactones
    C06695 2-Oxazolidinone
